Pathway: nitrate reduction (assimilation)
Organism: Escherichia coli O7:K1 (strain IAI39 / ExPEC)

Class: Nitrogen metabolism

Member: Cytochrome c-552, gene nrfA (ECIAI39_4492), UniProt B7NSN2, EC 1.7.2.2
  6 Fe(III)-[cytochrome c] + NH4(+) + 2 H2O = 6 Fe(II)-[cytochrome c] + nitrite + 8 H(+) [RHEA:13089]
  Cofactors: Ca(2+), heme c
  Location: Periplasm
  Evidence for the pathway: by sequence model
